Reaction: a (2E,4Z)-dienoyl-CoA (MNXM14354) + NADPH (MNXM738702) = NADP(+) (MNXM5) + a 4-saturated (2E)-enoyl-CoA (MNXM728526)
Not balanced or not checked.

The same reaction in each source database:
- MetaCyc: a (2E)-2-enoyl-CoA + NADP+ <= a (2E,4Z)-2,4-dienoyl-CoA + NADPH + H+

Names: 2,4-dienoyl-CoA reductase [(2E)-enoyl-CoA-producing]
EC numbers: 1.3.1.34 (2,4-dienoyl-CoA reductase [(2E)-enoyl-CoA-producing])
Source identifiers: MetaCyc RXN-20995
MetaNetX MNXR165200
